UDP-N-acetyl-alpha-D-glucosamine biosynthesis in Thermobifida fusca (strain YX)

Class: Nucleotide-sugar biosynthesis

Sub-pathway: N-acetyl-alpha-D-glucosamine 1-phosphate from alpha-D-glucosamine 6-phosphate (route II)
Step 2 of 2: Bifunctional protein GlmU, gene glmU (Tfu_0414), UniProt Q47SW5, EC 2.7.7.23, 2.3.1.157
  alpha-D-glucosamine 1-phosphate + acetyl-CoA = N-acetyl-alpha-D-glucosamine 1-phosphate + CoA + H(+) [RHEA:13725]
  N-acetyl-alpha-D-glucosamine 1-phosphate + UTP + H(+) = UDP-N-acetyl-alpha-D-glucosamine + diphosphate [RHEA:13509]
  Cofactors: Mg(2+)
  Location: Cytoplasm
  Function: Catalyzes the last two sequential reactions in the de novo biosynthetic pathway for UDP-N-acetylglucosamine (UDP-GlcNAc). The C-terminal domain catalyzes the transfer of acetyl group from acetyl coenzyme A to glucosamine-1-phosphate (GlcN-1-P) to produce N-acetylglucosamine-1-phosphate (GlcNAc-1-P), which is converted into UDP-GlcNAc by the transfer of uridine 5-monophosphate (from uridine 5-triphosphate), a reaction catalyzed by the N-terminal domain.
  Evidence for the pathway: by sequence model

Sub-pathway: UDP-N-acetyl-alpha-D-glucosamine from N-acetyl-alpha-D-glucosamine 1-phosphate
Step 1 of 1: Bifunctional protein GlmU, gene glmU (Tfu_0414), UniProt Q47SW5, EC 2.7.7.23, 2.3.1.157
  alpha-D-glucosamine 1-phosphate + acetyl-CoA = N-acetyl-alpha-D-glucosamine 1-phosphate + CoA + H(+) [RHEA:13725]
  N-acetyl-alpha-D-glucosamine 1-phosphate + UTP + H(+) = UDP-N-acetyl-alpha-D-glucosamine + diphosphate [RHEA:13509]
  Cofactors: Mg(2+)
  Location: Cytoplasm
  Evidence for the pathway: by sequence model
